LIRCP-regulating network that connects autophagy and carcinogenesis
Model-based analysis uncovers mutations altering autophagy selectivity in human cancer. Zhu Han, et al. Nat Commun. 2021;12:3258. PMC8166871, F7

The 148 LAM-containing ATG proteins and autophagy regulators were classified into nine groups based on their major biological function. Both PPIs and transcriptional regulations were incorporated for these proteins if available. The downstream pathway, glycolysis, and corresponding proteins in the pathway regulated by STBD1 were also integrated.

Text mining of the figure suggests these Homo sapiens genes: IFNB1, IFNAR1, CBFB, NLRC4, CYBB, HSPG2, CXCR4, NOD2, SKP2, CRTAM, NLRP3, TLR4, STAT3, IRS1, OPTN, PRKDC, CHUK, PEBP1, PIK3CG, TTI1, PIK3C2A, MTOR, TET2, SMAD4, ALK, NAA25, UVRAG, RICTOR, TGFBR1, GRK2, PTCH2, PRKACA, PDGFRA, CCDC88A, EHMT2, F7, EGFR, RPTOR, TSC2, KL, KDR, STK36, HAT1, SPG11, SPNS1, PICALM, PRLR, SPHK2, GPLD1, RRM2, WDR6, SNX4, PCDH17, RUBCN, ATG4A, RHOT1, ATG9A, TP53INP2, CLCN3, VPS39, MACF1, TECPR2, EPHA3, EPHB2, TBC1D17, GABARAP, ZFYVE26, ATG4B, TBC1D15, TBC1D7, EFL1, LRRK2, SUPT20H, UTRN, VPS16, MCOLN1, SORT1, TBC1D25, AMBRA1, SNX30, COPA, RAB3GAP2, PIKFYVE, EXOC2, SLC16A7, ATG2B, RHOA, GRID2, DAPK1, BRAF, MAP1LC3B, MAP1LC3C, ATAD3A, TECPR1, ATG5, TNFSF12, ATR, GABARAPL3, MAP1S, LDHB, ALDOC, ATM, BID, PRKCB, CAPN10, PKM, ERN1, DNASE2, CFLAR, PPP1R13L, ERCC6, TRPM8, XPO1, PHGDH, PRKD3, MTMR14, CACNA1H, NPEPPS, EIF4G1, MTMR3, ENO2, UGCG, HERPUD1, SGPP1, PDE5A, EIF2AK3, ABCC1, HK1, TPP1, NCOR1, MYH11, PGRMC1, MYH1, PFKL, MTMR9, KEAP1, STBD1, PFKM, PLD2, MTMR8, PFKFB3, UCP1, MYH6, FN1, RAPGEF3
Text mining of the figure suggests these Mus musculus genes: Ifnb1, Ifnar1, Cbfb, Nlrc4, Cybb, Hspg2, Cxcr4, Nod2, Skp2, Crtam, Nlrp3, Tlr4, Stat3, Irs1, Optn, Prkdc, Chuk, Pebp1, Pik3cg, Tti1, Pik3c2a, Mtor, Tet2, Smad4, Alk, Naa25, Uvrag, Rictor, Tgfbr1, Grk2, Ptch2, Prkaca, Pdgfra, Ccdc88a, Ehmt2, F7, Egfr, Rptor, Tsc2, Kl, Kdr, Stk36, Hat1, Spg11, Spns1, Picalm, Prlr, Sphk2, Gpld1, Rrm2, Wdr6, Snx4, Pcdh17, Rubcn, Atg4a, Rhot1, Atg9a, Clcn3, Vps39, Macf1, Tecpr2, Epha3, Ephb2, Tbc1d17, Gabarap, Zfyve26, Atg4b, Tbc1d15, Tbc1d7, Efl1, Lrrk2, Utrn, Vps16, Mcoln1, Sort1, Tbc1d25, Ambra1, Snx30, Copa, Rab3gap2, Pikfyve, Exoc2, Slc16a7, Atg2b, Rhoa, Grid2, Dapk1, Braf, Map1lc3b, Atad3a, Tecpr1, Atg5, Tnfsf12, Atr, Map1s, Ldhb, Aldoc, Atm, Bid, Prkcb, Capn10, Pkm, Ern1, Cflar, Ppp1r13l, Ercc6, Trpm8, Xpo1, Phgdh, Prkd3, Mtmr14, Cacna1h, Npepps, Eif4g1, Mtmr3, Eno2, Ugcg, Herpud1, Sgpp1, Pde5a, Eif2ak3, Abcc1, Hk1, Tpp1, Ncor1, Myh11, Pgrmc1, Myh1, Pfkl, Mtmr9, Keap1, Stbd1, Pfkm, Pld2, Pfkfb3, Ucp1, Myh6, Fn1, Rapgef3
